HSFY1
Organism: Homo sapiens
Identifier: Q96LI6
Protein name: Heat shock transcription factor, Y-linked

Regulation collected from pathway and interaction resources:
1. Signalling regulators without a cited paper, each activates HSFY1: CDK7, CLK1, DYRK1B [Wang]
2. AR (Androgen receptor) regulates transcription of HSFY1 [HTRIdb; PMID 20610535]
3. Binding partners, no direction known: GCM2 [HINT, HuRI, IntAct; PMID 25910212, 25416956, 29892012, 31515488, 32296183]; TBX6 [HuRI, IntAct; PMID 24722188, 25416956, 32296183]

Intercellular roles and location: intracellular